Kinase: TRIB2 (tribbles pseudokinase 2)
Species: Homo sapiens
Database: PhosphoSitePlus kinase-substrate dataset
Notation: residue and position, then seven residues on each side, with modifiable residues in lower case

Substrates (1):
- PKM (pyruvate kinase M1/2): S37 MCRLDIDsPPItARN (in vivo and in vitro)
